Receptor: Acvr1
Organism: Mus musculus
Protein name: Activin receptor type-1

Ligands in cell-cell communication lists:
Bmp2 (Bone morphogenetic protein 2): listed by Baccin 2020, Cain 2020, CellTalkDB, ConnectomeDB2025, Ding 2016, LIANA mouse consensus, NicheNet v1, OmniPath ligrecextra, Skelly 2018; inferred from the human pair; stimulation; Cytokine; secreted ligand; curators' verdict: correct; PMID 17293449, 28977600, 8006002
Bmp7 (Bone morphogenetic protein 7): listed by Baccin 2020, Cain 2020, CellTalkDB, ConnectomeDB2025, Ding 2016, NicheNet v1, OmniPath ligrecextra, Skelly 2018, Yuzwa 2016; stimulation; Cytokine; secreted ligand; curators' verdict: correct; PMID 11044210, 11282024, 8006002, 9748228, 32897189, 33827919, 12297674, 31619522, 16189514, 18070108
Bmp6 (Bone morphogenetic protein 6): listed by Baccin 2020, Cain 2020, CellTalkDB, ConnectomeDB2025, Ding 2016, NicheNet v1, OmniPath ligrecextra, Skelly 2018; inferred from the human pair; stimulation; Cytokine; secreted ligand; curators' verdict: not expressed; PMID 10504300, 27713089, 12297674
Gdf5 (Growth/differentiation factor 5): listed by Baccin 2020, Cain 2020, CellTalkDB, LIANA mouse consensus, NicheNet v1, OmniPath ligrecextra, Skelly 2018, Yuzwa 2016; predicted; Cytokine; secreted ligand; curators' verdict: not expressed; PMID 8702914
Inhbb (Inhibin beta B chain): listed by Baccin 2020, Cain 2020, ConnectomeDB2025, Ding 2016, NicheNet v1, OmniPath ligrecextra, Skelly 2018, Yuzwa 2016; inferred from the human pair; stimulation; Cytokine; secreted ligand; curators' verdict: not expressed; PMID 32515349, 11266516
Inhbc (Inhibin beta C chain): listed by Baccin 2020, Cain 2020, Ding 2016, LIANA mouse consensus, NicheNet v1, OmniPath ligrecextra, Skelly 2018, Yuzwa 2016; stimulation; Cytokine; secreted ligand; curators' verdict: not expressed; PMID 12651901
Bmp4 (Bone morphogenetic protein 4): listed by Baccin 2020, Cain 2020, ConnectomeDB2025, Ding 2016, NicheNet v1, OmniPath ligrecextra, Skelly 2018; inferred from the human pair; stimulation; Cytokine; secreted ligand; curators' verdict: correct; PMID 21102460, 20959140
Gdf2 (Growth/differentiation factor 2): listed by Baccin 2020, Cain 2020, CellTalkDB, ConnectomeDB2025, LIANA mouse consensus, OmniPath ligrecextra, Skelly 2018; inferred from the human pair; stimulation; Cytokine; secreted ligand; curators' verdict: not expressed; PMID 20628059, 17311849, 19996292, 27252362
Inhba (Inhibin beta A chain): listed by Baccin 2020, Cain 2020, ConnectomeDB2025, Ding 2016, NicheNet v1, OmniPath ligrecextra, Skelly 2018; inferred from the human pair; stimulation; Cytokine; secreted ligand; curators' verdict: incorrect; PMID 32515349, 11266516, 16189514
Bmp10 (Bone morphogenetic protein 10): listed by Cain 2020, CellTalkDB, Ding 2016, NicheNet v1, OmniPath ligrecextra, Skelly 2018; stimulation; PMID 16603567, 31127068, 30246252, 27252362, 30246251
Bmp15 (Bone morphogenetic protein 15): listed by Cain 2020, ConnectomeDB2025, Ding 2016, NicheNet v1, OmniPath ligrecextra, Skelly 2018; inferred from the human pair; PMID 12419820
Inha (Inhibin alpha chain): listed by Cain 2020, Ding 2016, LIANA mouse consensus, NicheNet v1, OmniPath ligrecextra, Skelly 2018; PMID 32196115, 29747587
Amh (Anti-Muellerian hormone): listed by Baccin 2020, Cain 2020, CellTalkDB, NicheNet v1, Skelly 2018; secreted ligand; curators' verdict: not expressed; PMID 22872577
Bmp5 (Bone morphogenetic protein 5): listed by Cain 2020, Ding 2016, NicheNet v1, OmniPath ligrecextra, Skelly 2018; stimulation
Inhbe (Inhibin beta E chain): listed by Cain 2020, ConnectomeDB2025, NicheNet v1, OmniPath ligrecextra, Skelly 2018; inferred from the human pair; stimulation; PMID 8006002
Tgfb2 (Transforming growth factor beta-2 proprotein): listed by Baccin 2020, Cain 2020, ConnectomeDB2025, OmniPath ligrecextra, Skelly 2018; inferred from the human pair; Cytokine; secreted ligand; curators' verdict: likely; PMID 21102460, 32196115
Bmp3 (Bone morphogenetic protein 3): listed by Cain 2020, Ding 2016, NicheNet v1, Skelly 2018
Gdf10 (Growth/differentiation factor 10): listed by CellTalkDB, ConnectomeDB2025; inferred from the human pair; PMID 22155034
Tgfb3 (Transforming growth factor beta-3 proprotein): listed by CellTalkDB, ConnectomeDB2025; inferred from the human pair; PMID 10187774, 29376829
A0A0G2JEU2: listed by OmniPath ligrecextra
A0A8Q0P8A2: listed by OmniPath ligrecextra; stimulation; PMID 14656470
Bmp8a (Bone morphogenetic protein 8A): listed by OmniPath ligrecextra; stimulation; PMID 23331499, 10504300
Bmp8b (Bone morphogenetic protein 8B): listed by Cain 2020
Gdf1 (Embryonic growth/differentiation factor 1): listed by LIANA mouse consensus
Lefty1 (Left-right determination factor 1): listed by CellTalkDB; PMID 15531373
Tgfb1 (Transforming growth factor beta-1 proprotein): listed by ConnectomeDB2025; inferred from the human pair; PMID 29376829
Uba52 (Ubiquitin-ribosomal protein eL40 fusion protein): listed by OmniPath ligrecextra; PMID 15761153
Ubg: listed by Cain 2020